A lipid-related gene of Homo sapiens (LIPID MAPS Proteome Database).

EC Number: 1.11.1.9
Summary: This gene product belongs to the glutathione peroxidase family, which functions in the detoxification of hydrogen peroxide. It contains a selenocysteine (Sec) residue at its active site. The selenocysteine is encoded by the UGA codon, which normally signals translation termination. The 3' UTR of Sec-containing genes have a common stem-loop structure, the sec insertion sequence (SECIS), which is necessary for the recognition of UGA as a Sec codon rather than as a stop signal. Expression of this gene is restricted to embryos and adult olfactory epithelium. [provided by RefSeq, Jul 2008]
Catalytic Activity: 2 glutathione + H(2)O(2) = glutathione disulfide + 2 H(2)O.
Similarity: Belongs to the glutathione peroxidase family.
Subcellular Location: Secreted .
Tissue Specificity: Expressed in olfactory epithelium and embryos.
KEGG pathways: Thyroid hormone synthesis
GO function: glutathione peroxidase activity (IEA)
GO process: response to oxidative stress (IEA)
GO component: extracellular region (IEA)
Domains: Glutathione peroxidase; Glutathione peroxidase active site; Glutathione peroxidase conserved site; Thioredoxin-like fold

This is GPX6, glutathione peroxidase 6 (olfactory) (Homo sapiens).